marneral biosynthesis

Organisms with evidence: Arabidopsis thaliana
Source: MetaCyc

Identifier: PWY-6005
Pathway class: Triterpenoid Biosynthesis
Linked pathways: (3S)-2,3-epoxy-2,3-dihydrosqualene -> epoxysqualene biosynthesis
Expected taxonomic range: Embryophyta

Steps:
1. (3S)-2,3-epoxy-2,3-dihydrosqualene => marneral (EC 5.4.99.53; RXN-9664)
   enzyme: marneral synthase [Arabidopsis thaliana], encoded by MRN1 (At5g42600)
2. marneral + oxygen + a reduced [NADPH-hemoprotein reductase] => 23-hydroxymarneral + an oxidized [NADPH-hemoprotein reductase] + H2O (EC 1.14.14.M30; RXN-19693)
   enzyme: marneral 23-monooxygenase, gene not recorded
   enzyme: marneral 23-monooxygenase [Arabidopsis thaliana], encoded by CYP71A16

Genes (2): MRN1, CYP71A16
